L-aspartate:NADP+ oxidoreductase (deaminating)
KEGG reaction R07407

Equation:
L-Aspartate + NADP+ <=> Iminoaspartate + NADPH + H+

Compounds:
  NADPH (C00005, C21H30N7O17P3)
  NADP+ (C00006, C21H29N7O17P3)
  L-Aspartate (C00049, C4H7NO4)
  H+ (C00080, H)
  Iminoaspartate (C05840, C4H5NO4)

Substrate-product pairs:
  NADPH / NADP+ (RC00001)
  L-Aspartate / Iminoaspartate (RC02566)

Pathways:
  Nicotinate and nicotinamide metabolism (map00760)
  Metabolic pathways (map01100)
  Biosynthesis of cofactors (map01240)

Modules:
  NAD biosynthesis, aspartate => quinolinate => NAD (M00115)

Enzymes:
  aspartate dehydrogenase (EC 1.4.1.21)

Orthologs:
  aspartate dehydrogenase (nadX, ASPDH, K06989): human ASPDH

Comment:
  the first step of two-step reaction (see R07165, R07407+R13023)

Cross-references:
  RHEA: 42447

References:
  Yang Z et al. Aspartate dehydrogenase, a novel enzyme identified from structural and functional studies of TM1643. J Biol Chem 278:8804-8 (2003) PMID:12496312
